Engineering Saccharomyces cerevisiae to produce plant benzylisoquinoline alkaloids
Engineering Saccharomyces cerevisiae to produce plant benzylisoquinoline alkaloids. Jianing Han, et al. aBIOTECH. 2021 Sep;2(3):264-275. PMC8286646, F1

Representative biosynthetic pathway of BIAs in plant. Key metabolites and enzymes are shown. Block arrows indicate enzymes that have been identified and functionally characterized. Arrow outlines indicate subcellular localization associated with ER: Brown, ER membrane-bound; blue, ER lumen. Enzyme types are identified by colored circles: Blue, PR 10 protein; white, methyltransferase; brown, cytochrome P450; yellow, NADPH-dependent aldo–keto reductase; red, NADPH-dependent short-chain dehydrogenase/reductase; gray, acetyltransferase; pink, 2-OG/Fe (II)-dependent demethylase; purple, FAD-linked oxidoreductase; green, carboxylesterase. Background colors indicate BIA subgroups: Yellow, simple benzylisoquinoline type; purple, promorphinane and morphinane type; pink, protoberberine type; blue, protopine and benzophenanthridine type; green, phthalideisoquinoline type; gray, aporphine type; brown, bisbenzylisoquinoline type. AT1 1,13-dihydroxy-N-methylcanadine 13-O-acetyltransferase; BBE berberine bridge enzyme; CAS canadine synthase; CFS cheilanthifoline synthase; CNMT coclaurine N-methyltransferase; CODM codeine O-demethylase; COR codeinone reductase; CEX1 3-O-acetylpapaveroxine carboxylesterase; CTS corytuberine synthase; CYP80A1 berbamunine synthase; CYP82X1 1-hydroxy-13-O-acetyl-N-methylcanadine 8-hydroxylase; CYP82X2 1-hydroxy-N-methylcanadine 13-O-hydroxylase; CYP82Y1 N-methylcanadine 1-hydroxylase; DBOX dihydrobenzophenanthridine oxidase; DRS-DRR 1,2-dehydroreticuline synthase-1,2-dehydroreticuline reductase; MSH N-methylstylopine 14-hydroxylase; N7OMT norreticuline 7-O-methyltransferase; NCS norcoclaurine synthase; NISO neopinone isomerase; NMCH N-methylcoclaurine 3′-hydroxylase; NOS noscapine synthase; N4′MT narcotoline 4′-O-methyltransferase; P6H protopine 6-hydroxylase; RNMT reticuline N-methyltransferase; SalAT salutaridinol 7-O-acetyltransferase; SalR salutaridine reductase; SalSyn salutaridine synthase; S9OMT scoulerine 9-O-methyltransferase; SPS stylopine synthase; STOX tetrahydroprotoberberine oxidase; T6ODM thebaine 6-O-demethylase; THS thebaine synthase; TNMT tetrahydroprotoberberine N-methyltransferase; 4′OMT 3′-hydroxy-N-methylcoclaurine 4′-O-methyltransferase; 6OMT norcoclaurine 6-O-methyltransferase; 4-HPAA 4-hydroxyphenylacetaldehyde
